EC 2.3.3.10: hydroxymethylglutaryl-CoA synthase (BRENDA) (part 3 of 5)
Reaction: acetyl-CoA + H2O + acetoacetyl-CoA = (S)-3-hydroxy-3-methylglutaryl-CoA + CoA

kcat:
- 0.0017 s-1 for acetyl-CoA (pH 7.5, 30°C, mutant enzyme R157A); Brassica juncea [Nagegowda 2004]
- 0.0029 s-1 for acetyl-CoA (pH 7.5, 30°C, mutant enzyme H188N); Brassica juncea [Nagegowda 2004]
- 0.0041 s-1 for acetyl-CoA (pH 7.5, 30°C, mutant enzyme C212S); Brassica juncea [Nagegowda 2004]
- 0.0076 s-1 for acetyl-CoA (pH 7.5, 30°C, mutant enzyme S89A); Brassica juncea [Nagegowda 2004]
- 0.0161 s-1 for acetyl-CoA (pH 7.5, 30°C, mutant enzyme S356A); Brassica juncea [Nagegowda 2004]
- 0.0234 s-1 for acetyl-CoA (pH 7.5, 30°C, mutant enzyme N115A); Brassica juncea [Nagegowda 2004]
- 0.0417 s-1 for acetyl-CoA; Bos taurus [Lowe 1985a]
- 0.0667 s-1 for acetyl-CoA; Gallus gallus [Vinarov 2000]
- 0.214 s-1 for acetyl-CoA (pH 7.5, 30°C, mutant enzyme S359A); Brassica juncea [Nagegowda 2004]
- 0.415 s-1 for acetyl-CoA (pH 7.5, 30°C, His6-BjHMGS1 wild-type enzyme); Brassica juncea [Nagegowda 2004]
- 4.6 s-1 for acetyl-CoA (pH 8.0, 30°C); Haloferax volcanii [VanNice 2013]

kcat/KM:
- 92 mM-1 s-1 for acetyl-CoA (pH 8.0, 30°C); Haloferax volcanii [VanNice 2013]

Specific activity:
- 0.00083 µmol/min/mg (mitochondrial pellet); Gallus gallus [Allred 1973]
- 0.00133 µmol/min/mg (mitochondrial pellet, 0.25 M sucrose); Gallus gallus [Allred 1973]
- 0.00245 µmol/min/mg (disrupted mitochondria, 0.25 M sucrose); Gallus gallus [Allred 1973]
- 0.00288 µmol/min/mg (mitochondrial pellet, 0.50 M sucrose); Gallus gallus [Allred 1973]
- 0.00325 µmol/min/mg (mitochondrial pellet, 0.88 M sucrose); Gallus gallus [Allred 1973]
- 0.00485 µmol/min/mg (homogenate); Gallus gallus [Allred 1973]
- 0.00567 µmol/min/mg (disrupted mitochondria, 0.50 M sucrose); Gallus gallus [Allred 1973]
- 0.00792 µmol/min/mg (disrupted mitochondria, 0.88 M sucrose); Gallus gallus [Allred 1973]
- 0.00922 µmol/min/mg (mitochondrial supernatant); Gallus gallus [Allred 1973]
- 0.00958 µmol/min/mg (mitochondrial supernatant, 0.88 M sucrose); Gallus gallus [Allred 1973]
- 0.0101 µmol/min/mg; Gallus gallus [Scharnagl 1995]
- 0.01053 µmol/min/mg (mitochondrial supernatant, 0.50 M sucrose); Gallus gallus [Allred 1973]
- 0.0111 µmol/min/mg (mitochondrial supernatant, 0.25 M sucrose); Gallus gallus [Allred 1973]
- 0.035 µmol/min/mg (activity in response to acetaminophen, APAP, treatment); Mus musculus [Andringa 2008]
- 0.057 µmol/min/mg (control, no acetaminophen, APAP, treatment); Mus musculus [Andringa 2008]
- 0.1 µmol/min/mg; Brassica juncea [Nagegowda 2004]
- 0.3 µmol/min/mg; Gallus gallus [Clinkenbeard 1975a]
- 0.5-1 µmol/min/mg (liver enzyme); Gallus gallus [Misra 1993]
- 0.65 µmol/min/mg (cytoplasmic enzyme, isozyme III and IV); Gallus gallus [Clinkenbeard 1975b]
- 0.76 µmol/min/mg; Homo sapiens [Rokosz 1994]
- 0.8-1 µmol/min/mg (recombinant enzyme); Gallus gallus [Misra 1993]
- 0.85 µmol/min/mg; Gallus gallus [Miziorko 1988]
- 0.88 µmol/min/mg; Bos taurus [Lowe 1985a]
- 1 µmol/min/mg; Gallus gallus [Reed 1975a, Reed 1975b, Misra 1993]
- 10 µmol/min/mg; Enterococcus faecalis [Sutherlin 2002]
- 2 µmol/min/mg; Saccharomyces cerevisiae [Middleton 1972a]
- 2.1 µmol/min/mg; Saccharomyces cerevisiae [Middleton 1972b, Middleton 1975]
- 40 µmol/min/mg; Blattella germanica [Cabano 1997]

Function:
- evolution (a total of 53 3-hydroxy-3-methylglutaryl coenzyme A synthase genes in 23 land plant species, while no 3-hydroxy-3-methylglutaryl coenzyme A synthase genes are detected in three green algae species. The phylogenetic analysis suggests that plant 3-hydroxy-3-methylglutaryl coenzyme A synthase genes may have originated from a common ancestral gene before clustering in different branches during the divergence of plant lineages. Six 3-hydroxy-3-methylglutaryl coenzyme A synthase genes are detected in the allotetraploid cotton species (Gossypium hirsutum), which was twice that of the two diploid cotton species (Gossypium raimondii and Gossypium arboreum). The comparison of gene structures and phylogenetic analysis of 3-hydroxy-3-methylglutaryl coenzyme A synthase genes reveales conserved evolution during polyploidization in Gossypium. The sequence and expression divergence of duplicated genes in Gossypium hirsutum implied the sub-functionalization of GhHMGS1A and GhHMGS1D as well as GhHMGS3A and GhHMGS3D, whereas it implied the pseudogenization of GhHMGS2A and GhHMGS2D. The study unravels the evolutionary history of 3-hydroxy-3-methylglutaryl coenzyme A synthase genes in green plants and from diploid to allotetraploid in cotton and illustrates the different evolutionary fates of duplicated 3-hydroxy-3-methylglutaryl coenzyme A synthase genes resulting from polyploidization); Gossypium hirsutum [Liu 2019]
- evolution (the evolutionarily conserved nature of some single nucleotide polymorphisms is identified by comparative DNA sequence analysis of hydroxy-methylglutaryl coenzyme-A synthase orthologues from diverse taxa, demonstrating the molecular evolution of rubber biosynthesis genes in general); Hevea brasiliensis [Uthup 2016]
- evolution (the sequence of the 3-hydroxy-3-methylglutaryl coenzyme A synthase from Chamaemelum nobile is highly homologous to those of HMGS proteins from other plant species. Phylogenetic tree analysis reveals that CnHMGS clusters with the 3-hydroxy-3-methylglutaryl coenzyme A synthase of asteraceae in the dicotyledon clade); Chamaemelum nobile [Cheng 2016]
- malfunction (HMG-CoA synthase 1 knockdown causes a compensating increase in HMG-CoA lyase protein level because of attenuated protein degradation); Homo sapiens [Zhao 2017]
- metabolism (3-hydroxy-3-methylglutaryl-CoA synthase is the second enzyme in the cytosolic mevalonate pathway); Brassica juncea [Wang 2012]
- metabolism (first committed enzyme in the mevalonate pathway. The enzyme plays an important role in the biosynthesis of the sesquiterpene, which is the main constituent of essential oil in Matricaria chamomilla); Matricaria chamomilla [Tao 2016]
- metabolism (in myxobacteria, the enzyme is involved in an alternative and acetyl-CoA-dependent isovaleryl CoA biosynthesis pathway); Myxococcus xanthus [Bock 2016]
- metabolism (key enzyme in the mevalonate pathway); Gossypium hirsutum [Liu 2019]
- metabolism (overexpression of 3-hydroxy-3-methylglutaryl-coenzyme A synthase increases the production of monoterpenes and sesquiterpenes. The enzyme could play an important role in the yield of monoterpenes and sesquiterpenes); Litsea cubeba [Wu 2020]
- metabolism (overexpression of Brassica juncea wild-type and mutant (S359A) 3-hydroxy-3-methylglutaryl-coenzyme A synthase in Solanum lycopersicum, causes an accumulation of mevalonate-derived squalene and phytosterols, as well as methylerythritol phosphate (methylerythritol phosphate)-derived alpha-tocopherol (vitamin E) and carotenoids. Genes associated with the biosyntheses of C10, C15 and C20 universal precursors of isoprenoids, phytosterols, brassino-steroids, dolichols, methylerythritol phosphate, carotenoid and vitamin E are upregulated. In S359A tomato fruits, increased squalene and phytosterol contents over wild-type fruits are attributed to heightened SlHMGR2, SlFPS1, SlSQS and SlCYP710A11 expression. In both tomato wild-type and S359A fruits, the up-regulation of SlGPS and SlGGPPS1 in the mevalonate pathway that leads to alpha-tocopherol and carotenoid accumulation indicates cross-talk between the mevalonate and methylerythritol phosphate pathways. The manipulation of Brassica juncea 3-hydroxy-3-methylglutaryl-coenzyme A synthase 1 (HMGS1) represents a promising strategy to simultaneously elevate health-promoting squalene, phytosterols, alpha-tocopherol and carotenoids in tomato, an edible fruit); Brassica juncea [Liao 2018]
- metabolism (rate-limiting enzyme in the cytoplasmic isoprenoid biosynthesis pathway leading to natural rubber production in Hevea brasiliensis); Hevea brasiliensis [Uthup 2016]
- metabolism (the enzyme catalyses a step of the mevalonate pathway. Overexpression of HMG-CoA synthase promotes Arabidopsis root growth and inhibits glucosinolate biosynthesis, due to down-regulation of glucosinolate biosynthesis-related genes, up-regulation of sterol biosynthesis-related genes, and increase in sterol content); Arabidopsis thaliana [Liao 2020]
- metabolism (the enzyme catalyze the crucial step in the mevalonate pathway in plants); Chamaemelum nobile [Cheng 2016]
- metabolism (the enzyme catalyzes a reaction in the mevalonate pathway. Mevalonate is a building block of archaeal lipids. Three enzymes are involved in its biosynthesis: acetoacetyl-CoA thiolase (thiolase), 3-hydroxy-3-methylglutaryl (HMG)-CoA synthase (HMGCS), and HMG-CoA reductase. The thiolase reaction is highly endergonic. In the thiolase/HMGCS complex, the endergonic thiolase reaction is directly coupled to the exergonic 3-hydroxy-3-methylglutaryl (HMG)-CoA synthase reaction. A third protein spatially connects both enzymes. The two enzymes share the same substrate-binding site. Genomic information indicates that the presence of a thiolase/HMGCS complex is common in most of archaea and many bacteria); Methanothermococcus thermolithotrophicus [Voegeli 2018]
- metabolism (the enzyme is implicated in latex metabolism); Hevea brasiliensis [Wu 2018]
- physiological function (enzyme overexpression up-regulates 3-hydroxy-3-methylglutaryl-CoA reductase, sterol methyltransferase 2, delta-24 sterol reductase, C-22 sterol desaturase, and brassinosteroid-6-oxidase 2, leading to enhanced sterol content and stress tolerance in Arabidopsis. Enzyme overexpressing Arabidopsis seeds germinate approximately 1 day earlier than wild type seeds. Enzyme overexpressing Arabidopsis seedlings show enhanced resistance to Botrytis cinerea, and detached leaves are delayed in H2O2-induced cell death); Brassica juncea [Wang 2012]
- physiological function (enzyme-overexpressing tobacco plants produce more seeds that germinate earlier and show increased growth compared to the control); Brassica juncea [Liao 2014b]
- physiological function (involved in terpenoid metabolism); Vitis vinifera x Vitis vinifera, Vitis vinifera x Vitis riparia [Battilana 2009]
- physiological function (oligodendrocyte progenitor cell migration and myelin gene expression require enzyme function of 3-hydroxy-3-methylglutaryl CoA synthase I); Danio rerio [Mathews 2014]
- physiological function (the enzyme is involved in the mevalonate pathway in archaea. Archaea are characterized by cell membrane lipids that contain, as a major component, polyisoprenoids in ether linkages to glycerol rather than the ester-linked fatty acids that characterize membranes of other organisms. Archaeal polyisoprenoids derive from isopentenyl 5-diphosphate produced by enzymes of the mevalonate pathway); Haloferax volcanii [VanNice 2013]

Expression:
- down-regulated (3-hydroxy-3-methylglutaryl-CoA synthase 2 has significantly decreased levels of reduced thiols and activity after acetaminophen treatment); Mus musculus [Andringa 2008]
- down-regulated (HMGCS1 expression is downregulated in dorsal root ganglia after spinal nerve injury); Rattus norvegicus [Wang 2016]
- down-regulated (lower renal expression of HMGCS2 in SHRSPs than in SHRs or clofibrate-treated SHRSPs); Rattus norvegicus [Yi 2010]
- down-regulated (under the drought stress conditions simulated by 20% PEG, GhHMGS1A expression is slightly down-regulated at 12 h. When seedlings are exposed to 4°C for up to 12 h, GhHMGS1A expression is down-regulated. When seedlings are exposed to 4°C for up to 12 h, GhHMGS1A expression is down-regulated, while GhHMGS1D expression is down-regulated during the first 6 h but is slightly up-regulated at 12 h. GhHMGS2A expression is down-regulated under the cold treatment. The cold stress treatment decreases the GhHMGS3A expression level during the first 6 h but increases it at 12 h); Gossypium hirsutum [Liu 2019]
- up-regulated (GhHMGS1A and GhHMGS1D are strongly induced by gibberellin, auxin, and salicylic acid treatments, but are up-regulated by methyl jasmonate to varying degrees. The expression level of GhHMGS1A increases over time following the methyl jasmonate treatment, but GhHMGS1D expression peaks at 0.5 h after the methyl jasmonate treatment and then decreases to the control level, followed by another increase. GhHMGS2D is induced by all phytohormone treatments to varying extents. GhHMGS2D is strongly induced by salicylic acid and is only slightly up-regulated under the gibberellin and auxin treatment. In response to methyl jasmonate, the transcript level of GhHMGS2D undergoes relatively minimal changes during the initial time points but is significantly increased at 5 h. GhHMGS3A and GhHMGS3D are strongly induced by all four phytohormone treatments. Their expression profiles are very similar, although GhHMGS3A expression is up-regulated after the auxin treatment, whereas GhHMGS3D expression peaks at 3 h and then decreased slightly. Both GhHMGS1A and GhHMGS1D are induced by salt stress. Under the drought stress conditions simulated by 20% PEG, GhHMGS1D expression is slightly up-regulated at 6 h before decreasing slightly. When seedlings are exposed to 4°C for up to 12 h, GhHMGS1D expression is down-regulated during the first 6 h but is slightly up-regulated at 12 h. GhHMGS2D is induced by all salt, drought, cold, and heat stresses. The expression levels of both GhHMGS3A and GhHMGS3D are significantly up-regulated under salt stress. In response to simulated drought stress (20% PEG), GhHMGS3A expression is unaffected at the early time points but is upregulated at 6 h. GhHMGS3D expression is slightly upregulated throughout the imposed drought conditions. The cold stress treatment decreases the GhHMGS3A expression level during the first 6 h but increases it at 12 h. In response to heat stress, GhHMGS3A and GhHMGS3D exhibit similar up-regulated expression profiles, with the highest expression levels at 12 h); Gossypium hirsutum [Liu 2019]
- up-regulated (expression of 3-hydroxy-3-methylglutaryl coenzyme A synthase can be upregulated by exogenous elicitors, including methyl jasmonate and salicylic acid, suggesting that CnHMGS is elicitor-responsive); Chamaemelum nobile [Cheng 2016]
- up-regulated (induced by methyl jasmonate. The transcript level increases gradually and reaches maximum (5.6fold higher than the control) at 24 h after methyl jasmonate treatment. Thereafter, the transcript level declines but is still significant higher than those of control from 48 to 96 h posttreatment of methyl jasmonate. At 96 h, a 2.4fold increase in expression compared to control is observed); Matricaria chamomilla [Tao 2016]
- up-regulated (rubber yields and/or yield characteristics are significantly negatively correlated with enzyme expression levels); Hevea brasiliensis [Wu 2018]
- up-regulated (the enzyme activity is higher in alcohol-fed rats, but the relative increase in enzyme activity in alcohol-fed rats is less than the relative increase in enzyme expression); Rattus norvegicus [Satoh 2013]
- up-regulated (the expression level is highest 4 h after induction with methyl jasmonate); Tripterygium wilfordii [Liu 2014]
- up-regulated (transcription is upregulated in response to cold, dark, methyl jasmonate, salicylic acid, and abscisic acid treatments); Ginkgo biloba [Meng 2018]

Localisation:
- cytoplasm; Gallus gallus, Cavia porcellus, Rattus norvegicus, Saccharomyces cerevisiae, Meleagris gallopavo, Columba livia, Bos taurus, Homo sapiens, Litsea cubeba [Allred 1973, Clinkenbeard 1975a, Clinkenbeard 1975b, Reed 1975a, Page 1978, Menahan 1981, Lowe 1985a, Greenspan 1987, Greenspan 1993, Rokosz 1994, Misra 1996, Sutherlin 2002, Wu 2020]
- cytoplasm (cholesterogenic isoform); Gallus gallus, Homo sapiens, Saccharomyces cerevisiae, Methanothermobacter thermautotrophicus, Arabidopsis thaliana, Borreliella burgdorferi, Caenorhabditis elegans, Mus musculus, Pinus sylvestris, Rattus norvegicus, Schizosaccharomyces pombe, Sus scrofa [Chun 2000a]
- cytoplasm (distinct mitochondrial and cytoplasmic forms); Gallus gallus [Reed 1975a, Page 1978]
- cytosol; Gallus gallus, Saccharomyces cerevisiae, Rattus norvegicus, Homo sapiens, Mesocricetus auratus, Blattella germanica, Cricetulus griseus, Cricetinae, Ips pini, Brassica juncea, Picrorhiza kurrooa, Theobroma cacao, Siraitia grosvenorii, Artemisia annua, Chara vulgaris, Ricinus communis, Camellia sinensis, Panax ginseng, Medicago truncatula, Catharanthus roseus, Arabidopsis thaliana, Pinus sylvestris, Sus scrofa, Populus trichocarpa x Populus deltoides, Taxus x media, Solanum lycopersicum, Salvia miltiorrhiza, Camptotheca acuminata, Hevea brasiliensis, Melampsora larici-populina [Clinkenbeard 1975a, Clinkenbeard 1975b, Reed 1975a, Greenspan 1987, Greenspan 1993, Misra 1993, Rokosz 1994, Misra 1995, Scharnagl 1995, Cabano 1997, Chun 2000a, Sutherlin 2002, Tomoda 2004, Bearfield 2006, Wang 2012, Chang 2015, Liao 2014a, Liao 2014b]
- cytosol (BjHMGS1); Brassica juncea [Nagegowda 2005]
- cytosol (cholesterogenic isoform); Gallus gallus, Homo sapiens, Saccharomyces cerevisiae, Methanothermobacter thermautotrophicus, Arabidopsis thaliana, Borreliella burgdorferi, Caenorhabditis elegans, Mus musculus, Pinus sylvestris, Rattus norvegicus, Schizosaccharomyces pombe, Sus scrofa [Chun 2000a]
- cytosol (cytosolic HMGCS1 that colocalizes with HMG-CoA lyase and BRAFV600E is more important than the mitochondrial HMGCS2 isoform in BRAFV600E-expressing cancer cells in terms of acetoacetate production); Homo sapiens [Zhao 2017]
- cytosol (isoform HMGCS1); Homo sapiens [Shafqat 2010]
- membrane; Arabidopsis thaliana [Montamat 1995]
- mitochondrion; Gallus gallus, Cavia porcellus, Rattus norvegicus, Meleagris gallopavo, Columba livia, Bos taurus, Homo sapiens, Mus musculus, Sus scrofa [Allred 1973, Clinkenbeard 1975a, Clinkenbeard 1975b, Reed 1975a, Reed 1975b, Page 1978, Menahan 1981, Lowe 1985a, Lowe 1985b, Miziorko 1985, Greenspan 1987, Miziorko 1988, Rokosz 1994, Misra 1995, Scharnagl 1995, Misra 1996, Barrero 2001, Sutherlin 2002, Hegardt 1999, Yi 2010, Andringa 2008, Satoh 2013]
- mitochondrion (distinct mitochondrial and cytoplasmic forms); Gallus gallus [Reed 1975a, Page 1978]
- mitochondrion (isoform HMGCS2); Homo sapiens [Shafqat 2010]
- mitochondrion (ketogenic isoform); Gallus gallus, Homo sapiens, Saccharomyces cerevisiae, Methanothermobacter thermautotrophicus, Arabidopsis thaliana, Borreliella burgdorferi, Caenorhabditis elegans, Mus musculus, Pinus sylvestris, Rattus norvegicus, Schizosaccharomyces pombe, Sus scrofa [Chun 2000a]

References:
[Middleton 1972a] Middleton, B. The kinetic mechanism of 3-hydroxy-3-methylglutaryl-coenzyme a synthase from baker's yeast (1972), Biochem. J., 126, 35-47.
[Middleton 1972b] Middleton, B.; Tubbs, P.K. The purification and some properties of 3-hydroxy-3-methylglutaryl-coenzyme A synthase from baker's yeast (1972), Biochem. J., 126, 27-34.
[Allred 1973] Allred, J.B. Properties and subcellular distribution of enzymes required for acetoacetate biosynthesis in chicken liver (1973), Biochim. Biophys. Acta, 297, 22-30.
[Clinkenbeard 1975a] Clinkenbeard, K.D.; Sugiyama, T.; Lane, M.D. Cytosolic 3-hydroxy-3-methylglutaryl-CoA synthase from chicken liver (1975), Methods Enzymol., 35 B, 160-167.
[Clinkenbeard 1975b] Clinkenbeard, K.D.; Sugiyama, T.; Reed, W.D.; Lane, M.D. Cyoplasmic 3-hydroxy-3-methylglutaryl coenzyme A synthase from liver (1975), J. Biol. Chem., 250, 3124-3135.
[Middleton 1975] Middleton, B.; Tubbs, P.K. 3-Hydroxy-3-methylglutaryl-CoA synthase from baker's yeast (1975), Methods Enzymol., 35 B, 173-177.
[Reed 1975a] Reed, W.D.; Clinkenbeard, K.D.; Lane, M.D. Molecular and catalytic properties of mitochondrial (ketogenic) 3-hydroxy-3-methylglutaryl coenzyme A synthase of liver (1975), J. Biol. Chem., 250, 3117-3123.
[Reed 1975b] Reed, W.D.; Lane, M.D. Mitochondrial 3-hydroxy-3-methylglutaryl-CoA synthase from chicken liver (1975), Methods Enzymol., 35 B, 155-160.
[Page 1978] Page, M.A.; Tubbs, P.K. Some properties of 3-hydroxy-3-methylglutaryl-coenzyme A synthase from ox liver (1978), Biochem. J., 173, 925-928.
[Menahan 1981] Menahan, L.A.; Hron, W.T.; Hinkelman, D.G.; Miziorko, H.M. Interrelationships between 3-hydroxy-3-methylglutaryl-CoA synthase, aetoacetyl-CoA and ketogenesis (1981), Eur. J. Biochem., 119, 287-296.
[Lowe 1985a] Lowe, D.M.; Tubbs, P.K. 3-Hydroxy-3-methylglutaryl-coenzyme A synthase from ox liver (1985), Biochem. J., 227, 591-599.
[Lowe 1985b] Lowe, D.M.; Tubbs, P.K. Succinylation and inactivation of 3-hydroxy-3-methylglutaryl-CoA synthase by succinyl-CoA and its possible relevance to the control of ketogenesis (1985), Biochem. J., 232, 37-42.
[Miziorko 1985] Miziorko, H.M.; Behnke, C.E. Active-site directed inhibition of 3-hydroxy-3-methylglutaryl coenzyme A synthase by 3-chloropropionyl coenzyme A (1985), Biochemistry, 34, 3174-3179.
[Greenspan 1987] Greenspan, M.D.; Yudkovitz, J.B.; Lo, C.Y.L.; Chen, J.S.; Alberts, A.W.; Hunt, V.M.; Chang, M.N.; Yang, S.S.; Thompson, K.L.; Chiang, Y.C.P.; Chabala, J.C.; Monaghan, R.L.; Schwartz, R.L. Inhibition of hydroxymethylglutaryl-coenzyme A synthase by L659,699 (1987), Proc. Natl. Acad. Sci. USA, 84, 7488-7492.
[Miziorko 1988] Miziorko, H.M. 3-Hydroxy-3-methylglutaryl-CoA synthase from chicken liver (1988), Methods Enzymol., 110, 19-26.
[Greenspan 1993] Greenspan, M.D.; Bull, H.B.; Yudkovitz, J.B.; Hanf, D.P.; Alberts, A.W. Inhibition of 3-hydroxy-3-methylglutaryl-CoA synthase and cholesterol biosynthesis by beta-lactone inhibitors and binding of these inhibitors to the enzyme (1993), Biochem. J., 289, 889-895.
[Misra 1993] Misra, I.; Narasimhan, C.; Miziorko, H.M. Avian 3-hydroxy-3-methylglutaryl-CoA synthase (1993), J. Biol. Chem., 268, 12129-12135.
[Rokosz 1994] Rokosz, L.L.; Boulton, D.A.; Butkiewicz, E.A.; Sanyal, G.; Cueto, M.A.; Lachance, P.A.; Hermes, J.D. Human cytoplasmic 3-hydroxy-3-methylglutaryl coenzyme A synthase: expression, purification, andcharacterization of recombinant wild-type and cys-129 mutant enzymes (1994), Arch. Biochem. Biophys., 312, 1-13.
[Misra 1995] Misra, I.; Charlier, H.A.; Miziorko, H.M. Avian cytosolic 3-hydroxy-3-methylglutaryl-CoA synthase. Evaluation of the role of cysteines in reaction chemistry (1995), Biochim. Biophys. Acta, 1247, 253-259.
[Montamat 1995] Montamat, F.; Guilloton, M.; Karst, F.; Delrot, S. Isolation and characterization of a cDNA encoding Arabidopsis thaliana 3-hydroxy-3-methylglutaryl-coenzyme A synthase (1995), Gene, 167, 197-201.
[Scharnagl 1995] Scharnagl, H.; März, W.; Schliack, M.; Löser, R.; Gross, W. A novel assay of cytosolic 3-hydroxy-3-methylglutaryl-coenzyme A synthase activity using reversed-phase ion-pair chromatography: demonstration that Lifibrol (K12.148) modulates the enzyme activity (1995), J. Lipid Res., 36, 622-627.
[Misra 1996] Misra, I.; Miziorko, H.M. Evidence for the interaction of avian 3-hydroxy-3-methylglutaryl-CoA synthase H264 with acetoacetyl-CoA (1996), Biochemistry, 35, 9610-9616.
[Cabano 1997] Cabano, J.; Buesa, C.; Hegardt, F.G.; Marrero, P.F. Catalytic properties of recombinant 3-hydroxy-3-methylglutaryl coenzyme A synthase-1 from Blattella germanica (1997), Insect Biochem. Mol. Biol., 27, 499-505.
[Chun 2000a] Chun, K.Y.; Vinarov, D.A.; Miziorko, H.M. 3-Hydroxy-3-methylglutaryl-CoA synthase: Participation of invariant acidic residues in formation of the acetyl-S-enzyme reaction intermediate (2000), Biochemistry, 39, 14670-14681.
[Vinarov 2000] Vinarov, D.A.; Miziorko, H.M. 3-Hydroxy-3-methylglutaryl-coenzyme A synthase reaction intermediates: Detection of a covalent tetrahedral adduct by differential isotope shift 13C nuclear magnetic resonance spectroscopy (2000), Biochemistry, 39, 3360-3368.
[Barrero 2001] Barrero, M.J.; Alho, C.S.; Ortiz, J.A.; Hegardt, F.G.; Haro, D.; Marrero, P.F. Low activity of mitochondrial HMG-CoA synthase in liver of starved pigletsis due to low levels of protein despite high mRNA levels (2001), Arch. Biochem. Biophys., 385, 364-371.
[Sutherlin 2002] Sutherlin, A.; Hedl, M.; Sanchez-Neri, B.; Burgner, J.W.; Stauffacher, C.V.; Rodwell, V.W. Enterococcus faecalis 3-hydroxy-3-methylglutaryl coenzyme A synthase, an enzyme of isopentenyl diphosphate biosynthesis (2002), J. Bacteriol., 184, 4065-4070.
[Hegardt 1999] Hegardt, F.G. Mitochondrial 3-hydroxy-3-methylglutaryl-CoA synthase: a control enzyme in ketogenesis (1999), Biochem. J., 338, 569-582.
[Nagegowda 2004] Nagegowda, D.A.; Bach, T.J.; Chye, M.L. Brassica juncea 3-hydroxy-3-methylglutaryl (HMG)-CoA synthase 1: expression and characterization of recombinant wild-type and mutant enzymes (2004), Biochem. J., 383, 517-527.
[Tomoda 2004] Tomoda, H.; Ohbayashi, N.; Morikawa, Y.; Kumagai, H.; Omura, S. Binding site for fungal beta-lactone hymeglusin on cytosolic 3-hydroxy-3-methylglutaryl coenzyme A synthase (2004), Biochim. Biophys. Acta, 1636, 22-28.
[Nagegowda 2005] Nagegowda, D.A.; Ramalingam, S.; Hemmerlin, A.; Bach, T.J.; Chye, M.L. Brassica juncea HMG-CoA synthase: localization of mRNA and protein (2005), Planta, 221, 844-856.
[Bearfield 2006] Bearfield, J.C.; Keeling, C.I.; Young, S.; Blomquist, G.J.; Tittiger, C. Isolation, endocrine regulation and mRNA distribution of the 3-hydroxy-3-methylglutaryl coenzyme A synthase (HMG-S) gene from the pine engraver, Ips pini (Coleoptera: Scolytidae) (2006), Insect Mol. Biol., 15, 187-195.
[Yi 2010] Yi, W.; Fu, P.; Fan, Z.; Aso, H.; Tian, C.; Meng, Y.; Liu, J.; Yamori, Y.; Nara, Y.; Ying, C. Mitochondrial HMG-CoA synthase partially contributes to antioxidant protection in the kidney of stroke-prone spontaneously hypertensive rats (2010), Nutrition, 26, 1176-1180.
[Battilana 2009] Battilana, J.; Costantini, L.; Emanuelli, F.; Sevini, F.; Segala, C.; Moser, S.; Velasco, R.; Versini, G.; Stella Grando, M. The 1-deoxy-D: -xylulose 5-phosphate synthase gene co-localizes with a major QTL affecting monoterpene content in grapevine (2009), Theor. Appl. Genet., 118, 653-669.
[Andringa 2008] Andringa, K.K.; Bajt, M.L.; Jaeschke, H.; Bailey, S.M. Mitochondrial protein thiol modifications in acetaminophen hepatotoxicity: effect on HMG-CoA synthase (2008), Toxicol. Lett., 177, 188-197.
[Shafqat 2010] Shafqat, N.; Turnbull, A.; Zschocke, J.; Oppermann, U.; Yue, W.W. Crystal structures of human HMG-CoA synthase isoforms provide insights into inherited ketogenesis disorders and inhibitor design (2010), J. Mol. Biol., 398, 497-506.
[Wang 2012] Wang, H.; Nagegowda, D.A.; Rawat, R.; Bouvier-Nave, P.; Guo, D.; Bach, T.J.; Chye, M.L. Overexpression of Brassica juncea wild-type and mutant HMG-CoA synthase 1 in Arabidopsis up-regulates genes in sterol biosynthesis and enhances sterol production and stress tolerance (2012), Plant Biotechnol. J., 10, 31-42.
[Satoh 2013] Satoh, M.; Haruta-Satoh, E.; Yamada, M.; Kado, S.; Nomura, F. Overexpression of hydroxymethylglutaryl CoA synthase 2 and 2,4-dienoyl-CoA reductase in rat pancreas following chronic alcohol consumption (2013), Pancreas, 42, 475-482.
[VanNice 2013] VanNice, J.C.; Skaff, D.A.; Wyckoff, G.J.; Miziorko, H.M. Expression in Haloferax volcanii of 3-hydroxy-3-methylglutaryl coenzyme A synthase facilitates isolation and characterization of the active form of a key enzyme required for polyisoprenoid cell membrane biosynthesis in halophilic archaea (2013), J. Bacteriol., 195, 3854-3862.
[Chang 2015] Chang, J.; Ning, Y.; Xu, F.; Cheng, S.; Li, X. Research advance of 3-hydroxy-3-methylglutaryl-coenzyme A synthase in plant isoprenoid biosynthesis (2015), J. Anim. Plant Sci., 25, 1441-1450.
[Mathews 2014] Mathews, E.S.; Mawdsley, D.J.; Walker, M.; Hines, J.H.; Pozzoli, M.; Appel, B. Mutation of 3-hydroxy-3-methylglutaryl CoA synthase I reveals requirements for isoprenoid and cholesterol synthesis in oligodendrocyte migration arrest, axon wrapping, and myelin gene expression (2014), J. Neurosci., 34, 3402-3412.
[Liu 2014] Liu, Y.; Zhao, Y.; Zhang, M.; Su, P.; Wang, X.; Zhang, X.; Gao, W.; Huang, L. Cloning and characterisation of the gene encoding 3-hydroxy-3-methylglutaryl-CoA synthase in Tripterygium wilfordii (2014), Molecules, 19, 19696-19707.
[Liao 2014a] Liao, P.; Wang, H.; Hemmerlin, A.; Nagegowda, D.A.; Bach, T.J.; Wang, M.; Chye, M.L. Past achievements, current status and future perspectives of studies on 3-hydroxy-3-methylglutaryl-CoA synthase (HMGS) in the mevalonate (MVA) pathway (2014), Plant Cell Rep., 33, 1005-1022.
[Liao 2014b] Liao, P.; Wang, H.; Wang, M.; Hsiao, A.S.; Bach, T.J.; Chye, M.L. Transgenic tobacco overexpressing Brassica juncea HMG-CoA synthase 1 shows increased plant growth, pod size and seed yield (2014), PLoS ONE, 9, e98264.
[Meng 2018] Meng, X.; Xu, F.; Song, Q.; Ye, J.; Liao, Y.; Zhang, W. Isolation, characterization and functional analysis of a novel 3-hydroxy-3-methylglutaryl-coenzyme A synthase gene (GbHMGS2) from Ginkgo biloba (2018), Acta Physiol. Plant., 40, 72 .
[Wang 2016] Wang, F.; Xiang, H.; Fischer, G.; Liu, Z.; Dupont, M.J.; Hogan, Q.H.; Yu, H. HMG-CoA synthase isoenzymes 1 and 2 localize to satellite glial cells in dorsal root ganglia and are differentially regulated by peripheral nerve injury (2016), Brain Res., 1652, 62-70 .
[Liu 2019] Liu, W.; Zhang, Z.; Zhu, W.; Ren, Z.; Jia, L.; Li, W.; Ma, Z. Evolutionary conservation and divergence of genes encoding 3-hydroxy-3-methylglutaryl coenzyme A synthase in the allotetraploid cotton species Gossypium hirsutum (2019), Cells, 8, 412 .
[Bock 2016] Bock, T.; Kasten, J.; Mueller, R.; Blankenfeldt, W. Crystal structure of the HMG-CoA synthase MvaS from the Gram-negative bacterium Myxococcus xanthus (2016), ChemBioChem, 17, 1257-1262 .
[Tao 2016] Tao, T.; Chen, Q.; Meng, X.; Yan, J.; Xu, F.; Chang, J. Molecular cloning, characterization, and functional analysis of a gene encoding 3-hydroxy-3-methylglutaryl-coenzyme A synthase from Matricaria chamomilla (2016), Genes Genomics, 38, 1179-1187 .
[Zhao 2017] Zhao, L.; Fan, J.; Xia, S.; Pan, Y.; Liu, S.; Qian, G.; Qian, Z.; Kang, H.B.; Arbiser, J.L.; Pollack, B.P.; Kudchadkar, R.R.; Lawson, D.H.; Rossi, M.; Abdel-Wahab, O.; Merghoub, T.; Khoury, H.J.; Khuri, F.R.; Boise, L.H.; Lonial, S.; Chen, F.; Chen, J.; Lin, R. HMG-CoA synthase 1 is a synthetic lethal partner of BRAFV600E in human cancers (2017), J. Biol. Chem., 292, 10142-10152 .
[Liao 2020] Liao, P.; Lung, S.C.; Chan, W.L.; Bach, T.J.; Lo, C.; Chye, M.L. Overexpression of HMG-CoA synthase promotes Arabidopsis root growth and adversely affects glucosinolate biosynthesis (2020), J. Exp. Bot., 71, 272-289 .
[Cheng 2016] Cheng, S.; Wang, X.; Xu, F.; Chen, Q.; Tao, T.; Lei, J.; Zhang, W.; Liao, Y.; Chang, J.; Li, X. Cloning, expression profiling and functional analysis of CnHMGS, a gene encoding 3-hydroxy-3-methylglutaryl coenzyme A synthase from Chamaemelum nobile (2016), Molecules, 21, 316 .
[Uthup 2016] Uthup, T.K.; Rajamani, A.; Ravindran, M.; Saha, T. Molecular evolution and functional characterisation of haplotypes of an important rubber biosynthesis gene in Hevea brasiliensis (2016), Plant Biol., 18, 720-728 .
[Liao 2018] Liao, P.; Chen, X.; Wang, M.; Bach, T.J.; Chye, M.L. Improved fruit alpha-tocopherol, carotenoid, squalene and phytosterol contents through manipulation of Brassica juncea 3-HYDROXY-3-METHYLGLUTARYL-COA SYNTHASE1 in transgenic tomato (2018), Plant Biotechnol. J., 16, 784-796 .
[Voegeli 2018] Voegeli, B.; Engilberge, S.; Girard, E.; Riobe, F.; Maury, O.; Erb, T.J.; Shima, S.; Wagner, T. Archaeal acetoacetyl-CoA thiolase/HMG-CoA synthase complex channels the intermediate via a fused CoA-binding site (2018), Proc. Natl. Acad. Sci. USA, 115, 3380-3385 .
[Wu 2020] Wu, L.; Zhao, Y.; Zhang, Q.; Chen, Y.; Gao, M.; Wang, Y. Overexpression of the 3-hydroxy-3-methylglutaryl-CoA synthase gene LcHMGS effectively increases the yield of monoterpenes and sesquiterpenes (2020), Tree Physiol., 40, 1095-1107 .
[Wu 2018] Wu, C.; Lan, L.; Li, Y.; Nie, Z.; Zeng, R. The relationship between latex metabolism gene expression with rubber yield and related traits in Hevea brasiliensis (2018), BMC Genomics, 19, 897 .